# APOE
Organism: Homo sapiens
Source: Raredon 2019

Ligand -> receptor pairs (+ joins subunits):
- APOE -> LDLR
- APOE -> LRP5
- APOE -> SORL1
- APOE -> VLDLR

Ligand-side genes: APOE (Apolipoprotein E)
Receptor genes: LDLR (Low-density lipoprotein receptor); LRP5 (Low-density lipoprotein receptor-related protein 5); SORL1 (Sortilin-related receptor); VLDLR (Very low-density lipoprotein receptor)